Deoxynojirimycin (cpd16592) in ModelSEED biochemistry

formula C6H14NO4, charge 1, mass 163.0; SMILES OC[C@H]1[NH2+]C[C@H](O)[C@@H](O)[C@@H]1O; InChIKey LXBIFEVIBLOUGU-JGWLITMVSA-O

Synonyms: (2R,3R,4R,5S)-2-(hydroxymethyl)piperidine-3,4,5-triol; (2R,3R,4R,5S)-2-hydroxymethyl-piperidine-3,4,5-triol; 1,5-deoxy-1,5-imino-D-mannitol; 1,5-dideoxy-1,5-imino-D-glucitol; 1-deoxynojirimycin; DNJ; Moranolin; dNM

KEGG C16843; MetaCyc 1-DEOXYNOJIRIMYCIN

Formed in:
- H2O [inside] + ATP [inside] + Deoxynojirimycin [outside] => ADP [inside] + Phosphate [inside] + H+ [inside] + Deoxynojirimycin [inside] (rxn18358, EC 3.6.3.17)
- Deoxynojirimycin [outside] <=> Deoxynojirimycin [inside] (rxn29367)
- H+ [outside] + Deoxynojirimycin [outside] <=> H+ [inside] + Deoxynojirimycin [inside] (rxn29533)